TCEAL2: innate immunity interactions
Curated in InnateDB. Organism: Homo sapiens.

APP physically associates with TCEAL2 (physical association). protein array, PMID 21832049